A compound

[Properties]
Formula: C12H20N2O7
Exact mass: 304.1271
Mol weight: 304.30

[Reactions]
this compound + NAD+ <=> 3''-Deamino-3''-oxonicotianamine + NADH + H+ (R07141, EC 1.1.1.285)
this compound + NADP+ <=> 3''-Deamino-3''-oxonicotianamine + NADPH + H+ (R07142, EC 1.1.1.285)
this compound + 2-Oxoglutarate + Oxygen <=> Mugineic acid + Succinate + CO2 (R07185, EC 1.14.11.24)
this compound + 2-Oxoglutarate + Oxygen <=> 3-Epihydroxy-2'-deoxymugineic acid + Succinate + CO2 (R07187, EC 1.14.11.25)

[Pathways]
Biosynthesis of various plant secondary metabolites (map00999)
Metabolic pathways (map01100)
Biosynthesis of secondary metabolites (map01110)

[Modules]
Mugineic acid biosynthesis, methionine => 3-epihydroxymugineic acid (M00953)

Name of this compound: 2'-Deoxymugineic acid
KEGG compound C15485

[Cross-references]
CAS: 74235-24-8
PubChem: 17396479
ChEBI: 19274
PDB-CCD: 554[PDBj]
J-GLOBAL: J431.526J
